Transcription factor: SRY (sex determining region Y)
Organism: Homo sapiens
Source: OmniPath curated transcription factor targets

Targets, with the resources that list them (6):
- SOX9 (SRY-box transcription factor 9): CollecTRI, DoRothEA, ExTRI, GEREDB, NTNU.Curated, TRRUST; PMID 11980203, 12606390, 15680367, 16185683, 18454134, 18823970, 19269320, 19513096 and 6 more
- ETV2 (ETS variant transcription factor 2): CollecTRI, DoRothEA, ExTRI, NTNU.Curated, TRRUST; PMID 22613723
- WDR5 (WD repeat domain 5): CollecTRI, DoRothEA, ExTRI, TRRUST; PMID 22523547
- PROM1 (prominin 1): CollecTRI, DoRothEA, TRRUST; PMID 21947321
- TH (tyrosine hydroxylase): CollecTRI, DoRothEA, ExTRI, TRRUST; PMID 15464265, 19809364, 20124442, 22568433
- NFKBIB (NFKB inhibitor beta): CollecTRI, DoRothEA, ExTRI, TRRUST; PMID 12475944
